A compound

[Properties]
  Formula: C21H41N5O12
  Exact mass: 555.2752
  Mol weight: 555.58

[Reactions]
  gamma-L-Glutamyl-butirosin B <=> this compound + 5-Oxoproline (R08910, EC 4.3.2.6)
  this compound <=> Butirosin A (R08911)

[Pathways]
  Neomycin, kanamycin and gentamicin biosynthesis (map00524)
  Biosynthesis of secondary metabolites (map01110)

Name of this compound: Butirosin B
KEGG compound C17586

[Cross-references]
  CAS: 34291-03-7
  PubChem: 96023931
  ChEBI: 65110
  NIKKAJI: J92.782A
